CACNB2: pathway-derived functional interactions
Reactome functional interaction network. Organism: Homo sapiens.

- CACNB2 is acted on by [activation] CABP1, CABP2.
- CACNB2 is acted on by [catalysis] APP.
- CACNB2 is functionally linked, without direction, to [same complex, shared input] NCAM1.
- CACNB2 is functionally linked, without direction, to [same complex] CACNA1C, CACNA1D, CACNA1H, CACNA2D1, CACNA2D2, CACNG4, CACNG6, CACNG7, CACNG8, HSPG2.